# ATP2A2
Type: protein
Organism: Homo sapiens
Identifier: P16615
Protein name: Sarcoplasmic/endoplasmic reticulum calcium ATPase 2

Curated causal relations that act on it:
1. CAMK2A (Calcium/calmodulin-dependent protein kinase type II subunit alpha) up-regulates the activity of ATP2A2 by phosphorylation at Ser38 (KLKERWGsNELPAEE).
  Evidence (PMID 7929371; Homo sapiens, HEK-293 cell): SERCA2 and SERCA2 mutants S38A, S167A, and S531A were expressed in HEK-293 cells and tested for phosphorylation with CaM kinase. Mutant S38A was not phosphorylated, while mutants S167A and S531A were phosphorylated, suggesting that Ser38 is the site of CaM kinase phosphorylation in SERCA2. This conclusion was supported by the observation that phosphorylation of SERCA2 and mutants S167A and S531A by CaM kinase increased the Vmax for Ca2+ transport, while the Vmax for Ca2+ transport by mutant S38A was unaffected by exposure to a phosphorylation reaction mix.
2. MAPK9 (Mitogen-activated protein kinase 9) up-regulates the activity of ATP2A2 by phosphorylation.
  Evidence (PMID 33334123; Homo sapiens): JNK2 Enhances SERCA2 Function in a CaMKII-Independent Manner.. We found that JNK2 and SERCA2 proteins are physically associated with each other, and that JNK2 directly elevates the maximal rate of the SERCA2 activity by phosphorylating SERCA2.
3. HAX1 (HCLS1-associated protein X-1) destabilizes ATP2A2 by binding.
  Evidence (PMID 18971376; Homo sapiens, HEK-293 cell): The anti-apoptotic protein HAX-1 interacts with SERCA2 and regulates its protein levels to promote cell survival. Importantly, HAX-1 overexpression was associated with down-regulation of SERCA2 expression levels, resulting in significant reduction of apparent ER Ca(2+) levels.
4. HRC (Sarcoplasmic reticulum histidine-rich calcium-binding protein) down-regulates the activity of ATP2A2 by binding.
  Evidence (PMID 28784772; Rattus norvegicus, H9c2 cell): Furthermore, a Ser96Asp HRC variant, which mimics constitutive phosphorylation of Ser96, diminished delayed aftercontractions in HRC null cardiac myocytes. This HRC phosphomimetic variant was also able to rescue the aftercontractions elicited by the Ser96Ala variant, demonstrating that phosphorylation of Ser96 is critical for the cardioprotective function of HRC. Phosphorylation of HRC on Ser96 regulated the interactions of HRC with both triadin and SERCA2a, suggesting a unique mechanism for regulation of SR Ca homeostasis.
5. PDE3A (cGMP-inhibited 3',5'-cyclic phosphodiesterase 3A) down-regulates the activity of ATP2A2 by binding.
  Evidence (PMID 25593322; Homo sapiens, cardiac muscle): Regulation of sarcoplasmic reticulum Ca2+ ATPase 2 (SERCA2) activity by phosphodiesterase 3A (PDE3A) in human myocardium: phosphorylation-dependent interaction of PDE3A1 with SERCA2. PDE3A co-localized with PLB, SERCA2, and an AKAP18 variant our studies show that PDE3-selective inhibition (but not PDE4 inhibition) potentiates the phosphorylation of PLB by endogenous PKA and stimulation of SERCA2 activity and Ca2+ uptake in SR-enriched vesicles prepared from human myocardium.
6. PLN (Phospholamban) down-regulates the activity of ATP2A2 by binding.
  Evidence (PMID 12838339; Mus musculus): Heart failure can be traced, in part, to alterations in the activity of the sarcoplasmic reticulum Ca2+ pump that are induced by its interactions with phospholamban, a reversible inhibitor.
7. SLN (Sarcolipin) down-regulates the activity of ATP2A2 by binding.
  Evidence (PMID 23455424; in vitro): The structure suggests a mechanism for selective Ca2+ loading and activation of SERCA, and provides new insight into how SLN and PLB inhibition arises from stabilization of this E1 intermediate state without bound Ca2+.
8. thapsigargin (chemical) down-regulates the activity of ATP2A2 by chemical inhibition.
  Evidence (PMID 30814986; Chlorocebus aethiops): Treatment of Vero cells with SERCA-specific inhibitor (Thapsigargin) at a concentration that is nontoxic to the cells significantly reduced Peste des petits ruminants virus (PPRV) and Newcastle disease virus (NDV) replication.  Thapsigargin inhibits NDV-induced SERCA2 expression in Vero cells
9. GSK3B (Glycogen synthase kinase-3 beta) down-regulates the activity of ATP2A2 by phosphorylation at Ser663 (EFDELNPsAQRDACL).
  Evidence (PMID 37291092; Homo sapiens, heart): GSK3β-dependent phosphorylation of SERCA2 at serine 663 in human and mouse hearts. Phosphorylation of SERCA2 at serine 663 regulates SERCA2 activity.
10. HAX1 (HCLS1-associated protein X-1) represses the expression of ATP2A2 by transcriptional regulation (indirect).
  Evidence (PMID 18971376; Homo sapiens): HAX-1 overexpression was associated with down-regulation of SERCA2 expression levels, resulting in significant reduction of apparent ER Ca(2+) levels.